UNC5
Organism: Homo sapiens
Source: CellChatDB, pathway

Members (7):
FLRT1, FLRT2, FLRT3, UNC5A, UNC5B, UNC5C, UNC5D